Compound: 2-Hydroxy-6-oxocyclohexane-1-carbonyl-CoA
KEGG compound C09825
Also called: 6-Oxo-2-hydroxycyclohexane-1-carboxyl-CoA

Properties
  Formula: C28H44N7O19P3S
  Exact mass: 907.1626
  Mol weight: 907.67

Reactions
  2,6-Dihydroxycyclohexane-1-carbonyl-CoA + Acceptor <=> 2-Hydroxy-6-oxocyclohexane-1-carbonyl-CoA + Reduced acceptor (R05583, EC 1.1.-.-)
  2-Hydroxy-6-oxocyclohexane-1-carbonyl-CoA + H2O <=> 3-Hydroxypimeloyl-CoA (R05593, EC 3.7.1.21)
  6-Oxocyclohex-1-ene-1-carbonyl-CoA + H2O <=> 2-Hydroxy-6-oxocyclohexane-1-carbonyl-CoA (R10696, EC 3.7.1.21)

Classification
  Lipids > FA  Fatty acyls > FA07 Fatty esters > FA0705 Fatty acyl CoAs

Cross-references
  PubChem: 12013
  ChEBI: 28011
  LIPIDMAPS: LMFA07050179
  J-GLOBAL: J2.771.194D
